Organism: Gallionella capsiferriformans (strain ES-2) (Gallionella ferruginea capsiferriformans (strain ES-2))

Member: Malonyl-[acyl-carrier protein] O-methyltransferase, gene bioC (Galf_0247), UniProt D9SJ16, EC 2.1.1.197
  malonyl-[ACP] + S-adenosyl-L-methionine = malonyl-[ACP] methyl ester + S-adenosyl-L-homocysteine [RHEA:17105]
  Evidence for the pathway: by sequence model

Pathway: biotin biosynthesis (cofactor biosynthesis) in Gallionella capsiferriformans (strain ES-2) (Gallionella ferruginea capsiferriformans (strain ES-2)).
